Organism: Homo sapiens

Regulation collected from pathway and interaction resources:
1. AR (Androgen receptor) regulates transcription of [this gene product] [HTRIdb; PMID 20610535]
2. Binding partners, no direction known: PBX4 [HINT, HuRI, IntAct; PMID 33961781, 32296183]

Intercellular roles and location: intracellular

Target: PKNOX2
Identifier: Q96KN3
Protein name: Homeobox protein PKNOX2